Ortholog: DNA-damage-inducible protein I
KEGG ortholog K12149
Symbol: dinI

Functional classification:
- KEGG Orthology (KO) > Brite Hierarchies > Protein families: genetic information processing > DNA repair and recombination proteins
- DNA repair and recombination proteins > Prokaryotic type > TLS (translesion DNA synthesis) factors > Other SOS response factors

Genes in model organisms:
- Escherichia coli K-12 MG1655: dinI

References:
- Voloshin ON et al. A model for the abrogation of the SOS response by an SOS protein: a negatively charged helix in DinI mimics DNA in its interaction with RecA. Genes Dev 15:415-27 (2001) doi:10.1101/gad.862901
